Reductive Stress Selectively Disrupts Collagen Homeostasis and Modifies Growth Factor-independent Signaling Through the MAPK/Akt Pathway in Human Dermal Fibroblasts
Reductive Stress Selectively Disrupts Collagen Homeostasis and Modifies Growth Factor-independent Signaling Through the MAPK/Akt Pathway in Human Dermal Fibroblasts. Naomi A. Carne, et al. Mol Cell Proteomics. 2019 Jun;18(6):1123-1137. PMC6553930, F9

Figure.

Text mining of the figure suggests these Homo sapiens genes: MMRN1, MAK, MAPK14, MAPK3, MAPK8, MAPK11, MAPK13, MAPK12, MAPK1, MAPK9, MAPK10, AKT2, AKT3, AKT1
